Organism: Actinobacillus pleuropneumoniae serotype 5b (strain L20)

Sub-pathway: L-glutamate 5-semialdehyde from L-glutamate
Step 2 of 2: Gamma-glutamyl phosphate reductase, gene proA (APL_1951), UniProt A3N3P3, EC 1.2.1.41
  L-glutamate 5-semialdehyde + phosphate + NADP(+) = L-glutamyl 5-phosphate + NADPH + H(+) [RHEA:19541]
  Location: Cytoplasm
  Evidence for the pathway: by sequence model

Pathway: L-proline biosynthesis (amino-acid biosynthesis) in Actinobacillus pleuropneumoniae serotype 5b (strain L20).
